Complex: SMAD3-SKI-NCOR complex
Species: Homo sapiens
Database: CORUM
Description: Ski recruits the corepressor N-Cor to the SMAD proteins.
Functions: DNA binding; nucleus; transforming growth factor beta receptor signaling pathway; negative regulation of DNA-templated transcription
Cell line: HEK 293T cells
Purification: anti tag coimmunoprecipitation
Reference: PMID 10485843

Subunits (3):
- SKI (SKI proto-oncogene): Ski oncogene
- SMAD3 (SMAD family member 3): Mothers against decapentaplegic homolog 3
- NCOR1 (nuclear receptor corepressor 1): Nuclear receptor corepressor 1
